Organism: Bacillales
Source: RegPrecise 3
Regulator type: Transcription factor
Regulation mode: repressor
Genomes: Bacillus clausii KSM-K16 (8 genes); Oceanobacillus iheyensis HTE831 (9 genes); Geobacillus kaustophilus HTA426 (4 genes); Bacillus amyloliquefaciens FZB42 (7 genes)
Most common sites: CTACTAAATCGGTTTAGTAA, TTACTAAATCGATTTACTAA, TTACTAAACCGTTTTAGTTA, TTACTAAATCGATTTAGCCC, TTCCTAAATCGGTTTAGAAA, GAACTAAATCGATTTAGTCT

Regulated gene orthologs, most conserved first:
- gntR2 (Putative gluconate utilization transcriptional repressor GntR, LacI family): 4 of 4 genomes (ABC3358, OB2705, GK1942, RBAM_018000)
- kdgK (2-dehydro-3-deoxygluconate kinase (EC 2.7.1.45)): 3 of 4 genomes (ABC3352, OB2698, RBAM_017950)
- PF01380 (Putative sugar phosphate isomerase, PF01380 family): 2 of 4 genomes (ABC3354, OB2704)
- PF00215 (Putative sugar-phosphate decarboxylase, PF00215 family): 2 of 4 genomes (ABC3351, OB2697)
- kdgA (2-dehydro-3-deoxyphosphogluconate aldolase (EC 4.1.2.14)): 2 of 4 genomes (OB2703, RBAM_017970)
- gnd (6-phosphogluconate dehydrogenase, decarboxylating (EC 1.1.1.44)): 1 of 4 genomes (GK2344)
- gntK (Gluconokinase (EC 2.7.1.12)): 1 of 4 genomes (GK1941)
- yjmD (Predicted mannuronate reductase (EC 1.1.1.131)): 1 of 4 genomes (RBAM_017960)
- uxuA (Mannonate dehydratase (EC 4.2.1.8)): 1 of 4 genomes (RBAM_017980)
- uxuB (D-mannonate oxidoreductase (EC 1.1.1.57)): 1 of 4 genomes (RBAM_017990)
- exuT (Hexuronate transporter): 1 of 4 genomes (RBAM_018010)

Regulog: GntR2 - Bacillales
Biological process: Gluconate utilization
Effector: D-gluconate
Regulator family: LacI
